MPZL1
Organism: Homo sapiens
Protein name: Myelin protein zero-like protein 1

Ligands in cell-cell communication lists:
MPZ (Myelin protein P0): listed by CellChatDB (via LIANA), CellChatDB v2, LIANA consensus, OmniPath ligrecextra; MPZ signalling; cell-cell contact; KEGG: hsa04514
MPZL1 (Myelin protein zero-like protein 1): listed by CellChatDB v2, CellPhoneDB v5, ICELLNET v2; MPZ signalling; cell-cell contact; KEGG: hsa04514; adhesion-adhesion; PMID 35922511